CNTN1: pathway-derived functional interactions
Reactome functional interaction network. Organism: Homo sapiens.

- CNTN1 is acted on by [activation] APH1A, APH1B, NCSTN, PSEN1, PSEN2, PSENEN.
- CNTN1 is acted on by [expression control] EGR1, JUN, JUND, NFKB1, SP3.
- CNTN1 is functionally linked, without direction, to [same complex, shared input] DTX1, L1CAM, NFASC, NOTCH1, NOTCH2.
- CNTN1 is functionally linked, without direction, to [same complex] CNTNAP1.